Organism: Mus musculus

Ligands in cell-cell communication lists:
1. Tgfb1 (Transforming growth factor beta-1 proprotein): listed by Baccin 2020, Cain 2020, CellTalkDB, ConnectomeDB2025, LIANA mouse consensus, NicheNet v1, OmniPath ligrecextra, Skelly 2018, Yuzwa 2016; Cytokine; secreted ligand; curators' verdict: correct; PMID 22087763, 10716993, 10187774, 18333754
2. Bmp10 (Bone morphogenetic protein 10): listed by Baccin 2020, Cain 2020, CellTalkDB, ConnectomeDB2025, NicheNet v1, OmniPath ligrecextra, Skelly 2018, Yuzwa 2016; inferred from the human pair; stimulation; Cytokine; secreted ligand; curators' verdict: not expressed; PMID 17068149, 22718755, 32238803, 35504921
3. Gdf2 (Growth/differentiation factor 2): listed by Baccin 2020, Cain 2020, CellTalkDB, ConnectomeDB2025, NicheNet v1, OmniPath ligrecextra, Skelly 2018, Yuzwa 2016; inferred from the human pair; stimulation; Cytokine; secreted ligand; curators' verdict: not expressed; PMID 27748860, 17068149, 22799562, 15851468, 17311849, 19956691, 22718755, 23029472, 32238803, 25237187
4. Tgfb3 (Transforming growth factor beta-3 proprotein): listed by Baccin 2020, Cain 2020, ConnectomeDB2025, LIANA mouse consensus, NicheNet v1, Skelly 2018, Yuzwa 2016; inferred from the human pair; Cytokine; secreted ligand; curators' verdict: likely; PMID 10187774
5. Bmp6 (Bone morphogenetic protein 6): listed by ConnectomeDB2025, OmniPath ligrecextra; inferred from the human pair; stimulation; PMID 10504300
6. Bmp7 (Bone morphogenetic protein 7): listed by CellTalkDB, OmniPath ligrecextra; stimulation; PMID 15851468
7. Bmp2 (Bone morphogenetic protein 2): listed by OmniPath ligrecextra; stimulation
8. Bmp4 (Bone morphogenetic protein 4): listed by OmniPath ligrecextra; stimulation
9. Bmp5 (Bone morphogenetic protein 5): listed by OmniPath ligrecextra; stimulation
10. Bmp8a (Bone morphogenetic protein 8A): listed by OmniPath ligrecextra; stimulation
11. Cdh5 (Cadherin-5): listed by NicheNet v1; predicted
12. Gdf9 (Growth/differentiation factor 9): listed by ConnectomeDB2025; inferred from the human pair; PMID 14684852
13. Inhba (Inhibin beta A chain): listed by NicheNet v1; predicted
14. Q91YU7: listed by OmniPath ligrecextra; PMID 10187774, 11850637

Receptor: Acvrl1
Protein name: Activin receptor type-1-like